Pathway: dimethylallyl diphosphate biosynthesis
Organism: Macrococcoides caseolyticum (strain JCSC5402) (Macrococcus caseolyticus)

Class: Isoprenoid biosynthesis

Sub-pathway: dimethylallyl diphosphate from (2E)-4-hydroxy-3-methylbutenyl diphosphate
Step 1 of 1: 4-hydroxy-3-methylbut-2-enyl diphosphate reductase, gene ispH (MCCL_1209), UniProt B9E6U8, EC 1.17.7.4
  isopentenyl diphosphate + 2 oxidized [2Fe-2S]-[ferredoxin] + H2O = (2E)-4-hydroxy-3-methylbut-2-enyl diphosphate + 2 reduced [2Fe-2S]-[ferredoxin] + 2 H(+) [RHEA:24488]
  dimethylallyl diphosphate + 2 oxidized [2Fe-2S]-[ferredoxin] + H2O = (2E)-4-hydroxy-3-methylbut-2-enyl diphosphate + 2 reduced [2Fe-2S]-[ferredoxin] + 2 H(+) [RHEA:24825]
  Cofactors: [4Fe-4S] cluster
  Function: Catalyzes the conversion of 1-hydroxy-2-methyl-2-(E)-butenyl 4-diphosphate (HMBPP) into a mixture of isopentenyl diphosphate (IPP) and dimethylallyl diphosphate (DMAPP). Acts in the terminal step of the DOXP/MEP pathway for isoprenoid precursor biosynthesis.
  Evidence for the pathway: by sequence model
